Feedback regulation of erythropoietin-mediated signaling via ubiquitination and degradation of EPOR by the ECS(SOCS2) complex (Human).
GO-CAM causal activity model. Organism: Homo sapiens.
Gene products: CUL5, EPO, EPOR, JAK2, RNF7, SOCS2, STAT5B

Activities:
1. cytokine activity, enabled by EPO [PMID 9774108]
   input: EPOR [PMID 9774108]
   occurs in: extracellular region [PMID 32989016]
   part of: erythropoietin-mediated signaling pathway [PMID 9774108]
   directly positively regulates (+) step 6 (EPOR erythropoietin receptor activity) [PMID 9774108]

2. ubiquitin ligase complex scaffold activity, enabled by CUL5 [PMID 34518685]
   part of: proteasome-mediated ubiquitin-dependent protein catabolic process [PMID 34518685]
   directly positively regulates (+) step 4 (SOCS2 ubiquitin-like ligase-substrate adaptor activity) [PMID 34518685]

3. non-membrane spanning protein tyrosine kinase activity, enabled by JAK2 [PMID 9657743]
   input: EPOR [PMID 10374881]
   occurs in: extrinsic component of cytoplasmic side of plasma membrane [PMID 8007942]
   part of: erythropoietin-mediated signaling pathway [PMID 9657743]
   indirectly positively regulates (+) step 7 (STAT5B DNA-binding transcription factor activity)
   provides input for step 4 (SOCS2 ubiquitin-like ligase-substrate adaptor activity) [PMID 9657743]

4. ubiquitin-like ligase-substrate adaptor activity, enabled by SOCS2 [PMID 11781573]
   input: EPOR [PMID 11781573]
   occurs in: cytoplasm [PMID 9727029]
   part of: proteasome-mediated ubiquitin-dependent protein catabolic process [PMID 11781573]
   directly positively regulates (+) step 5 (RNF7 ubiquitin protein ligase activity) [PMID 11781573]

5. ubiquitin protein ligase activity, enabled by RNF7 [PMID 34518685]
   input: EPOR [PMID 11781573]
   occurs in: cytoplasm [PMID 16874460]
   part of: proteasome-mediated ubiquitin-dependent protein catabolic process [PMID 34518685]
   directly negatively regulates (-) step 6 (EPOR erythropoietin receptor activity) [PMID 34518685]

6. erythropoietin receptor activity, enabled by EPOR [PMID 2163696]
   input: JAK2 [PMID 9657743]
   occurs in: plasma membrane [GO_REF:0000024]
   part of: erythropoietin-mediated signaling pathway [PMID 2163696]
   directly positively regulates (+) step 3 (JAK2 non-membrane spanning protein tyrosine kinase activity) [PMID 2163696]

7. DNA-binding transcription factor activity, enabled by STAT5B [PMID 8631883]
   occurs in: nucleus [PMID 29844444]
   part of: erythropoietin-mediated signaling pathway [PMID 9657743]